Protein: Ap2m1 (adaptor related protein complex 2 subunit mu 1)
Species: Rattus norvegicus
Database: PhosphoSitePlus regulatory sites
Protein type: Adaptor/scaffold; Vesicle
UniProt: P84092

Modified sites with a known effect (2):
- S45 phosphorylation: HARQQVRsPVTNIAR | domain Clat_adaptor_s | function: molecular association, regulation | process: signaling pathway regulation | protein binding: TRPV1 (disrupted) | PMID 31186372
- T156 phosphorylation: SQITSQVtGQIGWRR | function: molecular association, regulation; intracellular localization; protein conformation | protein binding: TGOLN2 (induced) | note: T156A mutants are defective in the endocytosis of labelled transferrin.  Although the paper demonstrates a functional correlation between T156 and endocytosis, it does not directly prove that this effect is due to phosphorylation.; increased binding to Yxx(hydrophobic) peptides such as TGOLN2 sorting signal (DYQRLN) and to phospholipids (PtdIns4,5P2-containing liposomes) | PMID 11516654; 15916959
